Organism: Finegoldia magna (strain ATCC 29328 / DSM 20472 / WAL 2508) (Peptostreptococcus magnus)

Member: Elongation factor P, gene efp (FMG_0535), UniProt B0S053
  Location: Cytoplasm
  Function: Involved in peptide bond synthesis. Stimulates efficient translation and peptide-bond synthesis on native or reconstituted 70S ribosomes in vitro. Probably functions indirectly by altering the affinity of the ribosome for aminoacyl-tRNA, thus increasing their reactivity as acceptors for peptidyl transferase.
  Evidence for the pathway: by sequence model

Pathway: polypeptide chain elongation (protein biosynthesis) in Finegoldia magna (strain ATCC 29328 / DSM 20472 / WAL 2508) (Peptostreptococcus magnus).
